EC 3.2.2.11: beta-aspartyl-N-acetylglucosaminidase (BRENDA)
Reaction: 1-beta-aspartyl-N-acetyl-D-glucosaminylamine + H2O = L-asparagine + N-acetyl-D-glucosamine
Class: Hydrolases > Glycosylases > Hydrolysing N-glycosyl compounds
Synonyms: beta-aspartylacetylglucosaminidase, aspartyl-N-acetyl-beta-D-glucosaminidase, aspartamidohydrolase, snail-glycosylamidase

Protein in Lymnaea stagnalis: snail, L. [Kaverzneva 1970]
Reaction and mechanism in Lymnaea stagnalis: 1-beta-aspartyl-N-acetyl-D-glucosaminylamine + H2O = L-asparagine + N-acetyl-D-glucosamine (splits glycopeptides, containing the group 1-[beta-aspartyl]-N-glucosamine, only when the NH2-and CO2-group of the aspartic acid are free) [Kaverzneva 1970]
Natural substrates and products in Lymnaea stagnalis: glycopeptide + H2O -> ? [Kaverzneva 1970]
Substrates and products in Lymnaea stagnalis: 1,2-dideoxy-1-[L-beta-aspartamido]-2-acetamido-beta-D-glucopyranose + H2O -> ? [Kaverzneva 1970]
Source tissue in Lymnaea stagnalis: liver [Kaverzneva 1970]
Molecular weight in Lymnaea stagnalis: 40000 Da (ultracentrifugation) [Kaverzneva 1970]
pH optimum in Lymnaea stagnalis: 7.7 [Kaverzneva 1970]
pH range in Lymnaea stagnalis: 2-10 [Kaverzneva 1970]
Thermal stability in Lymnaea stagnalis: 37 °C (3-5 min at 100°C, activity lost) [Kaverzneva 1970]
Storage in Lymnaea stagnalis: 4°C, pH 2-10, several days [Kaverzneva 1970]
Names used in Lymnaea stagnalis: snail-glycosylamidase [Kaverzneva 1970]

Protein in Ovis ammon: sheep [Eylar 1966]
Substrates and products in Ovis ammon: 1-beta-aspartyl-2-acetamido-1,2-dideoxy-D-glucosylamine + H2O -> N-acetylglucosamine + asparagine [Eylar 1966]
Specific activity in Ovis ammon: 630 units/g protein, eluate of starch block after electrophoresis [Eylar 1966]
Source tissue in Ovis ammon: epididymis [Eylar 1966]
pH optimum in Ovis ammon: 7.7 [Eylar 1966]
pH range in Ovis ammon: 6-8 (activity near the maximum, completely inactive at pH 4.4) [Eylar 1966]
Stability in Ovis ammon: stable to lyophilization and freezing after butanol extraction [Eylar 1966]
Storage in Ovis ammon: -20°C stable for several months [Eylar 1966]
Purification in Ovis ammon: zone electrophoresis on starch block [Eylar 1966]

Protein in Rattus rattus: rat [Haeuw 1994]
Substrates and products in Rattus rattus: 1-beta-aspartyl-2-acetamido-1,2-dideoxy-D-glucosylamine + H2O -> N-acetylglucosamine + asparagine (action of the enzyme is followed by alpha(1-6)mannosidase, EC 3.2.1.24) [Haeuw 1994]
Localisation in Rattus rattus: lysosome [Haeuw 1994]
Source tissue in Rattus rattus: liver [Haeuw 1994]

Protein in Homo sapiens: human [Haeuw 1994]
Source tissue in Homo sapiens: liver [Haeuw 1994]

References:
[Eylar 1966] Eylar, E.H.; Murakami, M. beta-Aspartyl-N-acetylglucosaminadase from epididymis (1966), Methods Enzymol., 8, 597-600.
[Kaverzneva 1970] Kaverzneva, E.D.; Tschuchrova, A.I.; Kisseleva, V.V. _ber Glykosylamidasen aus Limnaea stagnalis L. (1970), Liebigs Ann. Chem., 738, 130-135.
[Haeuw 1994] Haeuw, J.F.; Grard, T.; Alonso, C.; Strecker, G.; Michalski, J.C. The core-specific lysosomal alpha(1-6)-mannosidase activity depends on aspartamidohydrolase activity (1994), Biochem. J., 297, 463-466.